N-Acetyl-7-O-acetylneuraminate (cpd02488) in ModelSEED biochemistry

formula C13H20NO10, charge -1, mass 350.0; SMILES CC(=O)N[C@H]1[C@H]([C@H](OC(C)=O)[C@H](O)CO)O[C@](O)(C(=O)[O-])C[C@@H]1O; InChIKey DUOKWMWKFGDUDQ-GRRZBWEESA-M

Synonyms: 7-O-acetyl-N-acetylneuraminate; N,7-O-Diacetylneuraminate

KEGG C04016; MetaCyc CPD-1803

Formed in:
- Acetyl-CoA + Neu5Ac <=> CoA + N-Acetyl-7-O-acetylneuraminate (rxn01319, EC 2.3.1.45)
- Acetyl-CoA + N-Acetyl-alpha-neuraminate <=> CoA + N-Acetyl-7-O-acetylneuraminate (rxn15260, EC 2.3.1.45)
- Acetyl-CoA + N-Acetyl-beta-neuraminate <=> CoA + N-Acetyl-7-O-acetylneuraminate (rxn15261, EC 2.3.1.45)
- H2O + Phosphoenolpyruvate + 4-O-acetyl-N-acetylmannosamine => Phosphate + N-Acetyl-7-O-acetylneuraminate (rxn42292)
Consumed in:
- CTP + N-Acetyl-7-O-acetylneuraminate => PPi + CMP-7-O-acetyl-N-acetyl-beta-neuraminate (rxn44095)